A compound

Properties
* Formula: C20H15NO8
* Exact mass: 397.0798
* Mol weight: 397.33

Reactions
* 4-Hydroxy-6-methylpretetramide + NADPH + Oxygen + H+ <=> this compound + NADP+ + H2O (R05462, EC 1.14.13.233)
* 6-Methylpretetramide + 2 NADPH + 2 H+ + 2 Oxygen <=> this compound + 2 NADP+ + 2 H2O (R09190, EC 1.14.13.232, 1.14.13.233)
* this compound <=> 4-Amino-anhydrotetracycline (R09197)

Pathways
* Tetracycline biosynthesis (map00253)
* Biosynthesis of type II polyketide products (map01057)
* Metabolic pathways (map01100)
* Biosynthesis of secondary metabolites (map01110)

Modules
* Tetracycline/oxytetracycline biosynthesis, pretetramide => tetracycline/oxytetracycline (M00780)
* Chlortetracycline biosynthesis, pretetramide => chlortetracycline (M00823)

Classification
* Lipids > PK  Polyketides > PK07 Linear tetracyclines

Name of this compound: 4-Keto-anhydrotetracycline
KEGG compound C06627
Also called: 4-Ketoanhydrotetracycline; 4-Keto-ATC; 4-Dedimethylamino-4-oxo-anhydrotetracycline; 4-De(dimethylamino)-4-oxoanhydrotetracycline; (4aR,12aS)-3,10,11,12a-Tetrahydroxy-6-methyl-1,4,12-trioxo-4a,5-dihydrotetracene-2-carboxamide

Cross-references
* PubChem: 8853
* ChEBI: 28408
* LIPIDMAPS: LMPK07000007
* J-GLOBAL: J2.762.510J
